Simplified schematic diagram of skeletal muscle protein synthesis following exercise
Protein turnover, amino acid requirements and recommendations for athletes and active populations. J.R. Poortmans, et al. Braz J Med Biol Res. 2012 Sep;45(10):875-890. PMC3854183, F3

Simplified schematic diagram of skeletal muscle protein synthesis following exercise. A, The microRNA (miRNA) synthesis pathway (see text). B, The metabolic cascade from protein kinase B (PKB), mitogen-activated protein kinase (MAPK) to protein synthesis (see text).

Candidate Homo sapiens genes, from OCR of the figure and alias matching: RPS6KB1, PRKAG1, PRKAA1, PRKAA2, PRKAB1, AKT1, PRKAG2, IGF1, MAPK9, PRKAG3, PPARGC1A, MAPK13, MAPK10, PRKAB2, IL6, MAPK8, MAPK3, MAPK1, MAPK12, MAPK11, MAPK14
